MNXR155826: DHLBXANAU-RXN

Reaction: Chloroacetate + H2O = glycolate + chloride
Not balanced or not checked.
Compounds:
- Chloroacetate (MNXM1092697; biggM:chlac)
- H2O (WATER; mnx:WATER), H2O, charge 0, SMILES [H]O[H]
- glycolate (MNXM222; chebi:29805), C2H3O3, charge -1, SMILES O=C([O-])CO
- chloride (MNXM735978; chebi:17996), Cl, charge -1, SMILES [Cl-]

The same reaction in each source database:
- BiGG DHXAN (DHLBXANAU-RXN): H2O H2O + Chloroacetate = Chloride + Glycolate C2H3O3 + H+
